Organism: Homo sapiens

Regulation collected from pathway and interaction resources:
- FOXP3 (Forkhead box protein P3) regulates transcription of [this gene product] [HTRIdb; PMID 20554955]

Intercellular roles and location: cell surface, receptor, transmembrane

Target: TAS2R14
Identifier: Q9NYV8
Protein name: Taste receptor type 2 member 14